iRM23NL: Genome-scale metabolic model of Rothia mucilaginosa DSM20746 (BioModels MODEL2310240001): Starch and sucrose metabolism
Organism: Rothia mucilaginosa ATCC 25296
11 reactions and 6 genes.

1. Beta-glucosidase (BGLA), EC 3.2.1.21, 3.2.1.74
   Cellobiose + H2O <-> 2 D-Glucose  (cytosol)
   KEGG R00306, R06104; MetaNetX MNXR96241

2. Cellobiose phosphorylase (CEPA), EC 2.4.1.20
   Cellobiose + Phosphate <-> D-Glucose 1-phosphate + D-Glucose  (cytosol)
   KEGG R00952, R06056; MetaNetX MNXR96591

3. UTP-glucose-1-phosphate uridylyltransferase (irreversible) (GALUi), EC 2.7.7.64, 2.7.7.9
   D-Glucose 1-phosphate + H+ + UTP -> Diphosphate + UDPglucose  (cytosol)
   Genes: galU
   Rhea 19889, 19890; KEGG R00289; MetaNetX MNXR143121

4. Phosphoglucomutase (PGMT), EC 5.4.2.2, 5.4.2.5, 5.4.2.8
   D-Glucose 1-phosphate <-> D-Glucose 6-phosphate  (cytosol)
   Genes: glmM
   KEGG R08639; MetaNetX MNXR102548

5. Glucose-6-phosphate phosphatase (G6PP), EC 3.1.3.58, 3.1.3.9
   D-Glucose 6-phosphate + H2O -> D-Glucose + Phosphate  (cytosol)
   Genes: ROTMU0001_RS07150
   Rhea 16689, 16690; KEGG R00303; MetaNetX MNXR99912

6. Beta glucosidase  cellobiose (BG_CELLB), EC 3.2.1.21, 3.2.1.74
   Cellobiose + H2O -> 2 D-Glucose  (extracellular space)
   Genes: ROTMU0001_RS06450
   KEGG R00306, R06104; MetaNetX MNXR96241

7. Beta-fructofuranosidase (FFSD), EC 3.2.1.26
   H2O + Sucrose 6-phosphate -> D-Fructose + D-Glucose 6-phosphate  (cytosol)
   Genes: ROTMU0001_RS04435
   KEGG R03921; MetaNetX MNXR99590

8. Alpha glucosidase (MALT), EC 3.2.1.20
   H2O + Maltose -> 2 D-Glucose  (cytosol)
   Genes: ROTMU0001_RS04905
   KEGG R00028; MetaNetX MNXR101350

9. Sucrose hydrolyzing enzyme (SUCR), EC 2.4.1.10, 2.4.1.4, 2.4.1.9, 3.2.1.10, 3.2.1.20, 3.2.1.26, 3.2.1.48
   H2O + Sucrose -> D-Fructose + D-Glucose  (cytosol)
   Genes: ROTMU0001_RS04905
   KEGG R00801, R06087; MetaNetX MNXR104638

10. Trehalose-6-phosphate hydrolase (TRE6PH), EC 3.2.1.122, 3.2.1.93
   H2O + Alpha,alpha'-Trehalose 6-phosphate -> D-Glucose 6-phosphate + D-Glucose  (cytosol)
   Genes: ROTMU0001_RS04905
   Rhea 23008, 23009; KEGG R00837, R06113; MetaNetX MNXR104925

11. Alpha,alpha-trehalase (periplasm) (TREHpp), EC 3.2.1.28
   H2O + Trehalose -> 2 D-Glucose  (periplasm)
   Rhea 20868, 20869; KEGG R00010, R06103; MetaNetX MNXR95163